Caption: The classical Cori cycle that involves shuttling of lactate and glucose between skeletal muscle and liver appears to be active in mice with cancer cachexia. Increased lactate dehydrogenase (LDH) activity, [L-lactate]/[pyruvate], and lactate transporter MCT1 is supportive of enhanced lactate production by cachexic skeletal muscle (2 ATP yield), release into circulation and shuttling to the liver. Livers of cachexic mice had increased MCT1, suggesting lactate uptake into the liver for use in gluconeogenesis (6 ATP cost). In our prior proteome analysis, cachexic livers showed increased phosphoenolpyruvate carboxykinase (PEPCK) in this same cohort of tumor bearing mice. PEPCK catalyzes a rate-limiting step of gluconeogenesis, therefore, increased PEPCK suggests maintained drive for hepatic gluconeogenesis. Glucose generated by gluconeogenesis can be used as energy by muscle, however decreased glucose transporter expression and ongoing accumulation of glycolytic metabolites may impair uptake and use. Another form of Cori cycle may involve lactate release from the tumor, shuttling to the liver, gluconeogenesis, and shuttling of glucose for use by the tumor. Both muscle-liver and tumor-liver shuttles would be energetically costly, with persistent shuttling possibly leading to unintended weight loss in cachexia. Another possible inter-organ substrate exchange could occur between muscle and tumor, with high production and release of muscular lactate shuttled to the energetically demanding tumor. Thus, muscle-derived lactate may serve as an important source of energy for tumors that induce subsequent cachexia. (↑, ↓) Arrows adjacent to a given metabolite or transport protein represent statistically significant comparisons for moderate and/or severe cachexia vs. weight-stable mice (PBS injected or tumor bearing). *Muscle GLUT2 initially increased in tumor-bearing weight stable and moderately cachexic mice compared to saline controls, but decreased in severe cachexia back to saline control levels.
Paper: Distinct glycolytic pathway regulation in liver, tumor and skeletal muscle of mice with cancer cachexia. Nishant P. Visavadiya, et al. Cell Biochem Funct. ;39(6):802-812. PMC8355074, F6
Pathway figure: Hypothesized substrate shuttles among liver, skeletal muscle and tumor that may contribute to cachexia-associated weight loss
